Reaction: S-adenosyl-L-homocysteine + a 6-methoxy-3-methyl-2-all-trans-polyprenyl-1,4-benzoquinol = S-adenosyl-L-methionine + a 2-methoxy-6-all-trans-polyprenyl-1,4-benzoquinol
Not balanced or not checked.

The same reaction in each source database:
- MetaCyc: S-adenosyl-L-methionine + a 2-methoxy-6-all-trans-polyprenyl-1,4-benzoquinol => a 6-methoxy-3-methyl-2-all-trans-polyprenyl-1,4-benzoquinol + S-adenosyl-L-homocysteine + H+
- ModelSEED: S-Adenosyl-L-methionine + 2-Methoxy-6-Polyprenyl-14-Benzoquinols = S-Adenosyl-homocysteine + H+ + 6Methoxy5Methyl2Polyprenyl14Benzoquinol

Names: 2-methoxy-6-polyprenyl-1,4-benzoquinol methylase; RXN-11754.c; S-adenosyl-L-methionine:2-methoxy-6-all-trans-polyprenyl-1,4-benzoquinol 5-C-methyltransferase; ubiE (gene name, ambiguous)
EC numbers: 2.1.1.201 (2-methoxy-6-polyprenyl-1,4-benzoquinol methylase)
Source identifiers: MetaCyc RXN-11754, ModelSEED rxn22107
MetaNetX MNXR151200
